A KEGG ortholog group

## Functional classification
- KEGG Orthology (KO) > Not Included in Pathway or Brite > Unclassified: metabolism > Glycan metabolism

This ortholog is resuscitation-promoting factor RpfB.
KEGG ortholog K21688
Symbol: rpfB

## Genes in model organisms
- Mycobacterium tuberculosis H37Rv: rpfB

## Cross-references
- COG: COG3583

## References
- Mukamolova GV et al. A family of autocrine growth factors in Mycobacterium tuberculosis. Mol Microbiol 46:623-35 (2002) PMID:12410821
